Stress, Nutrient and Growth factor signaling pathways that affect translation
TRANSLATIONAL CONTROL IN AGING AND NEURODEGENERATION. Geena Skariah, et al. Wiley Interdiscip Rev RNA. ;12(4):e1628-e1628. PMC7979572, F3

A large set of signaling cascades link translation dynamics to pathways implicated in both normal and pathological aging. Activation of mTOR by nutrient signaling causes phosphorylation and inactivation of 4EBP and eEF2K, releasing eIF4E and eEF2 respectively to activate translation. Both eIF4E and 4G are targets of Mnk1, which is controlled by p38 MAPK and ERK1/2. ERK1 and 2 respond to IGF/Insulin signaling to activate S6K, which acts on rpS6 and eIF4B to activate translation. Signaling through this pathway also activates PI3K that can directly or indirectly activate AKT. mTOR is acted on by AKT either directly (bold arrow) or indirectly (dotted arrow) via TSC2 (not shown) to inhibit eIF2B. Genotoxic stress activates sestrins (encoded by SESN) to block mTOR signaling and translation through a pathway that involves p53, AMPK and TSC2 (not shown). ER stress activates PERK to phosphorylate and inhibit eIF2. The mTOR pathway also activates ribosome biogenesis. Arrows indicate activation; bar lines indicate suppression. The molecules highlighted in green are targets and pathways for aging interventions (). (For the purposes of clarity, other molecules such as NAD+, Sirtuins and epigenetic modulators are not shown). The downstream translation pathway targets of signaling are highlighted in red. Broken arrows signify additional activators or repressors that are upstream players in that particular cascade; Mnk1 (mitogen activated protein kinase-interacting kinase), p38 MAPK (p38 Mitogen activating kinase), ERK 1/2 (Extracellular signal-regulated kinases), S6K (S6 kinase), rpS6 (ribosomal protein S6), AKT (serine-threonine kinase AKT), GSK3 (Glycogen synthase Kinase 3), PERK (Pancreatic Endoplasmic Reticulum eIF2α Kinase), PI3K (Phosphatidylinositol 3 Kinase), 4EBP (eIF4E Binding Protein), eEF2K (eEF2 Kinase).

Text mining of the figure suggests these Homo sapiens genes: ELF2, MTOR, EEF2K, IGF1, EEF2, EIF4E, RPS6, EIF4B, IGH
